Relations of Homo sapiens CERK in Recon X, through Pathway Commons
These relations were computed from reaction records, so a cited paper may support only one of the underlying steps.

CERK catalyses a step that follows the step catalysed by CERT1 [PMID 11956206, 12803919, 14685229, 15596449, 15907394]; DEGS1 [PMID 8449895, 9188692, 10722759, 10880336, 11937514, 11956206]; GBA1 [PMID 11956206, 15982918].
CERK controls consumption of N-acylsphingosine [PMID 11956206].
CERK controls production of N-acylsphingosine 1-phosphate(2-) [PMID 11956206].